Text mining of the figure suggests these Homo sapiens genes: KIF4A, SLC8A1, PRRC2A, MYLK, PTEN, VEGFC, VEGFA, SMAD4, LDHA, FNTA, ZNF609

Caption: Representative diagram of circRNAs that interact with the circRNA-miRNA-mRNA regulatory network/RBPs and regulate oncogene or tumor suppressor signaling pathways. The diagram mainly shows that circZNF139 and circKIF4A activate the AKT pathway through p-AKT in BC, and that circFNTA, circ_403658 and circRIP2 activate the MAPK, metabolic and TGF-β signaling pathways through p-ERK, LDHA and miR-1305/TGF-β2, respectively, in BC. Furthermore, circ102004 and circZNF609 activate the MAPK and metabolic pathways through p-EKT and miR-186-5p/AMPK, respectively, in PCa. Moreover, circMYLK, circTLK1 and circPRRC2A activate the VEGF pathway through miR-513a-5p/VEGFC, VEGFA and VEGFC, respectively, in RCC. By contrast, circSLC8A1 and circ5912 deactivate the AKT and TGF-β pathways through miR-130b/miR-494/PTEN and TGF-β2, respectively, in BC. In addition, circ_0001206 deactivates the TGF-β pathway through miR-1285-5p/Smad4 in PCa, and circC3P1 deactivates the AKT pathway through miR-21/PTEN in RCC, which suggests that the circRNA-miRNA-mRNA interaction networks and RBPs that sponge circRNA serve a critical role in BC, PCa and RCC progression through signaling pathways. circRNA, circular RNA; EMT, epithelial-mesenchymal transition; RBP, RNA-binding protein; PCa, prostate cancer; BC, bladder cancer; RCC, renal cell cancer; miR, microRNA.
Paper: Functions of circular RNAs in bladder, prostate and renal cell cancer. Longfei Yang, et al. Mol Med Rep. 2021 May;23(5):307. PMC7974260, F2
Pathway figure: Representative diagram of circRNAs that interact with the circRNA-miRNA-mRNA regulatory network/RBPs and regulate oncogene or tumor suppressor signaling pathways
